MNXR151000: acyl-CoA 6-desaturase

Reaction: (9Z,12Z,15Z,18Z,21Z)-tetracosapentaenoyl-CoA + 2 a reduced b-type cytochrome + O2 = (6Z,9Z,12Z,15Z,18Z,21Z)-tetracosahexaenoyl-CoA + 2 an oxidized b-type cytochrome + 2 H2O
Not balanced or not checked.
Compounds:
- (9Z,12Z,15Z,18Z,21Z)-tetracosapentaenoyl-CoA (MNXM1104016; chebi:74083), C45H68N7O17P3S, charge -4, SMILES CC/C=C\C/C=C\C/C=C\C/C=C\C/C=C\CCCCCCCC(=O)SCCNC(=O)CCNC(=O)[C@H](O)C(C)(C)COP(=O)([O-])OP(=O)([O-])OC[C@H]1O[C@@H](N2C=NC3=C2N=CN=C3N)[C@H](O)[C@@H]1OP(=O)([O-])[O-]
- a reduced b-type cytochrome (MNXM726611; metacycM:Cytochromes-B-Reduced), C34H30FeN4O4*, charge -2, SMILES [*][Fe-2]123N4C5=CC6=[N+]1C(=CC1=C(C=C)C(C)=C(C=C7C(C)=C(CCC(=O)[O-])C(=[N+]72)C=C4C(CCC(=O)[O-])=C5C)N13)C(C)=C6C=C
- O2 (MNXM735438; chebi:15379), O2, charge 0, SMILES O=O
- (6Z,9Z,12Z,15Z,18Z,21Z)-tetracosahexaenoyl-CoA (MNXM1104667; chebi:74086), C45H66N7O17P3S, charge -4, SMILES CC/C=C\C/C=C\C/C=C\C/C=C\C/C=C\C/C=C\CCCCC(=O)SCCNC(=O)CCNC(=O)[C@H](O)C(C)(C)COP(=O)([O-])OP(=O)([O-])OC[C@H]1O[C@@H](N2C=NC3=C2N=CN=C3N)[C@H](O)[C@@H]1OP(=O)([O-])[O-]
- an oxidized b-type cytochrome (MNXM726594; metacycM:Cytochromes-B-Oxidized), C34H30FeN4O4*, charge -1, SMILES [*][Fe-]123N4C5=CC6=[N+]1C(=CC1=C(C=C)C(C)=C(C=C7C(C)=C(CCC(=O)[O-])C(=[N+]72)C=C4C(CCC(=O)[O-])=C5C)N13)C(C)=C6C=C
- H2O (WATER; mnx:WATER), H2O, charge 0, SMILES [H]O[H]
EC numbers: 1.14.19.3 (acyl-CoA 6-desaturase)

The same reaction in each source database:
- MetaCyc RXN-16132: (9Z,12Z,15Z,18Z,21Z)-tetracosapentaenoyl-CoA + dioxygen + 2 a ferrocytochrome b5 + 2 H+ => (6Z,9Z,12Z,15Z,18Z,21Z)-tetracosahexaenoyl-CoA + 2 H2O + 2 a ferricytochrome b5
